Cannabidiol
Danio rerio, Comparative Toxicogenomics Database, MeSH D002185

Cannabidiol affects the expression of mRNA:
- a1cf, a2m2e, aadat, abcf2a, abcg2a, abhd4, abhd6a, acad11, acana, acap2b, ace, acod1, acox1, acp1, acsl5, acsm3, acta1b, acta2, actc1a, ada, adamts8a, adgrf6, adgrf8, aebp2, aep1, agmat, aifm4, akap12a, akirin1, aldh3a2b, aldh8a1, alox5b.1, alox5b.3, alpi.2, amd1, amdhd1, amotl2b, ampd3b, angptl3, ankrd34c, anpepb.1, anpeplb, anxa5b, aoc2, aox6, ap1ar, apobb.2, apobec2a, apoda.2, aqp7, aqp8a.2, arap1a, arhgap18, arhgap27l, arhgap44b, arid6, arpp19b, atp1a1a.3, atp1a1a.4, atp1b1b, atp5if1a, aurkb, b3gnt7, b4galt4, banf1, bcl3, bcl6aa, bcl6ab, bco1, bfb, bhlha9, bhlhe22, bicdl2l, bnip3la, btr12, bub3, c3a.1, c3a.2, c3a.3, c3a.6, c3b.2, c4b, c6ast3, c7a, c9, ca4b, ca5a, cabp1a, cald1b, calub, cant1b, card14, carmil1, casp6b.1, casp8, cavin1b, cbln12, cbx3a, cc2d1b, ccdc12, ccdc85ca, ccl20a.3, ccn1, ccn2a, ccn2b, cct2, cd302, cd44a, cdc42se2, cdh17, cdhr2, cdhr5b, cdkn1ca, xtbd1, cdnf, cds1, ceacam1, cel.2, cela1.5, cela1.6, cep135, cers3b, cfb, cfd, cfhl4, chchd1, chchd2, chia.1, chia.6, ciarta, cipcb, ckap4, clca1, clcn2c, cldn15lb, cldn3d, cldnd1a, clic5b, clrn3, clstn2a, clxn, cmah, cmklr1, cmn, cmtm3, cnksr1, cnn1b, cnrip1a, coa5, coch (PMID 33892503)
- col10a1a, col10a1b, col8a2, cox20, cpa1, cpa4, cpa5, cpb1, cplx4a, cps1, crot, crtac1a, cry2, cry5, cry-dash, crygm2d21, crygm2d7, crygm2d9, csrnp1a, csrnp1b, ctnnbip1, ctrb.1, ctsbb, ctsh, ctss2.2, cubn, cuedc1a, cuzd1.2, cybb, cycsb, cyld2, cyp1a, cyp2aa1, cyp2ad6, CYP2C9, cyp2k18, cyp2k19, cyp2p6, cyp2p7, cyp2p8, cyp2v1, cyp2x9, cyp2y3, cyp3c1, cyp3c4, cyp46a1.2, cyp46a1.3, cyp4t8, cyp4v2a, cyp7a1, cyt1l, dao.2, dbx1a, dclk1b, dcps, ddit3, ddx39ab, ddx43, dera, desmb, dgat1a, dgat2, dhrs1, dhrs3a, dhrs7cb, diabloa, dnajc21, dnajc22, dnajc5ab, dnm2b, dock1, dpep1, dpf1, dpp4, dpy30, dpydb, dsc2l, dsg2.1, dusp1, dusp23b, dusp5, dusp6, eevs, ehd2b, eif2b2, eif4a1a, ela3l, elf3, elovl6l, endou, enpep, entpd5a, eny2, epd, ephx2, eps8l2, epx, erap1a, erbb3b, errfi1a, ets2, evplb, exoc3l2a, exoc3l2b, exoc3l4, exosc6, f13a1b, f5, faah2a, fabp4a, fabp7a, timcc, fam78ba, farsa, fbxl3a, fbxo32, fbxo4, fgfr1b, fhl2b, fkbp1aa, fkbp7, flnbb, flnca, fmodb, fn1b, fndc5b, foxp4, fuca1.1, fxyd6, g3bp1, g6pc1a.1, g6pc1a.2, gabra2a, gadd45ba, galca, galnt8a.2, gap43, gata5, gbx1, gch2, get3, get4, gfpt2, gja12.1, gja3, gkup, gmfb, gnb3a, gnb3b, gng2 (PMID 33892503)
- gng3, gnsb, golim4a, gon4lb, gpa33b, gpam, gpib, gprc6a, gpx7, grb10a, grhl1, grinaa, grk1b, grk5, grm5a, grna, grna.1, grna.2, gsr, gsta.2, guca1d, guca1g, h2az2a, h3f3b.1, haao, hal, hccsb, heg1, helt, helz, her4.1, hexb, hgd, hhla2b.1, hhla2b.2, hmgb2b, hmgn2, hmgn6, hnf4a, hnf4g, hnrnpa0a, hnrnpca, hoxb13a, hoxb5b, hoxb8b, hpda, hs3st3b1a, hsd11b2, hsf2, hsp90aa1.1, htatip2, icn2, id4, ifi30a, igf2bp2b, igfbp1b, ihha, il6r, ilf2, ing4, ing5a, insm1a, irg1l, irs2a, irs2b, itgb3a, itih3a.2, itih3b.1, itih6, itpr3, jakmip3, KCNIP1, kera, khsrp, kif21b, klf11a, klf2a, klf2b, klf3, klhl24b, kmo, kmt2e, kmt5aa, krt1-19d, krt17, krt18a.2, krt92, lacc1, lad1, lama3, lamtor1, larp4ab, lcat, lcp1, ldlra, lgals9l1, lgi2b, lhx5, lingo4b, lmod2b, lonp2, lonrf1, lrfn1, lsm12a, lsm3, lsm6, lsm7, lsm8, ltb4r2a, ly6m2, lygl1, lypla2, macroh2a2, mapk1, mapk9, mapre1b, marchf7, marcksb, marco, mat2aa, matn1, matn3a, mcl1b, me1, med7, meltf, mep1a.1, mfap2, mhc1zba, mid1ip1l, miox, mknk2a, mknk2b, mmp13a.1, mmp30, mmp9, mogat2, mov10a, mpeg1.1, mpeg1.2, mpp4a, mpx, mrpl13, mrpl14, mrpl21, mrpl30, mrps6, ms4a17a.3, ms4a17a.8, msx1b (PMID 33892503)
- mt2, mtfr1l, mt-rnr2, mttp, muc13a, muc13b, mvp, mybpc1, mycb, mycla, myh11a, myh9b, myhz1.1, myhz1.3, myl1, myl13, myo15b, myo1ca, myo1f, myo5b, myod1, myrfl, naga, naxe, ncaldb, ncbp2, ncf1, ndfip1l, ndrg1a, ndufa6, ndufb2, necab3, neu3.3, neurod4, neurod6b, nfil3-6, nfkbiaa, nfkbiab, ngef, niban1a, nkain1, noxo1a, npc1l1, npm3, nptx2b, nr0b2a, nr1d2a, nr2e3, nr4a3, nrf1, nuak1a, nufip1, nupr1b, oat, odam, odc1, ogal, olig2, opn1lw1, opn1lw2, opn4xb, opn6b, opn9, osgn1, otpa, otpb, oxct1b, pak5, papss2a, parp4, parp9, pbld2, pcdh1g18, pck1, pck2, pclaf, pcolceb, pcxb, pde6a, pde6ha, pdia2, per1b, per2, pfdn2, pgam2, pik3r3a, pip4p1b, pkhd1l1.1, pkp3a, pla2g1b, plat, plcd1a, plekhf1, plekhs1.1, plg, pls1, plvapa, pmchl, pnpla2, polr2d, polr2j, postna, pparg, ppp1r14ba, ppp1r18, ppp1r3g, ppp4cb, prg4b, prkcaa, prkcba, prmt1, prph2b, prr18, prss1, prss59.1, prss59.2, prss60.2, psma1, psmb1, psmb10, psmb3, psmb6, psme1, ptbp2b, ptk6b, ptpn23b, pts, pvalb5, pvalb9, pygb, pygo2, rab11al, rab12, rab3ab, rab3c, rab5if, rac1b, ralaa, rasd1, rbfox1l, rbp3, rdh20, retsat.2, rfwd3, rgra, rgs2, rgs9a, rhcgb, rhol, rida (PMID 33892503)
- rilp, rlbp1b, rn7sk, rnf167, rnf7, rock2b, rorca, rp1l1a, rpl31, rps12, rps19, rpz4, rrm2, rrm2b, rsu1, rtn2b, rtn3, sae1, sagb, scara5, scel, scinla, scpp1, scpp9, scrt1a, sdc2, sec14l7, sec23b, selenof, selenom, mien1, sem1, septin5b, serp1, serpina10a, serpind1, serpinf2a, serpinf2b, sesn1, sftpbb, sgcb, mnmip1, shank1, sik3, sinhcafl, slc12a9, slc14a2, slc15a1a, slc15a1b, slc15a2, slc16a1b, slc16a5a, slc17a7a, slc1a4, slc22a6l, slc25a35, slc25a48, slc26a1, slc26a3.2, slc27a1b, slc2a1b, slc2a6, slc34a2a, slc34a2b, slc39a8, slc43a2b, slc48a1a, slc51a, slc5a1, slc5a2, slc6a11a, slc6a14, slc6a15, slc6a19b, slc6a1a, slc6a22.2, slc6a4a, slc7a7, smpdl3b, snrkb, snrpb, snrpc, snrpd1, snrpd2, snrpe, snrpf, snrpg, snu13b, soul2, sox11a, sox11b, sox12, spink4, spint1a, sptbn5, srd5a2a, srsf9, ssuh2.4, stap2b, stat1a, stat3, stat4, stc2b, stk35, stm, styk1b, sub1b, sult3st2, sult5a1, sumo3a, sycn.2, syngr1a, synm, syt5a, szrd1, tap2t, fastkd4, tdg.1, tdo2b, tep1, tg, tgm2b, thap7, timm10, timm29, tjp3, tmc4, tmem106bb, tmem123, tmem130, tmem145, tmem176l.2, tmem184bb.1, cdc50c, tmem86b, tmprss13a, tmprss15, tmsb, tnnc1b, tnnt2d, tob1a, tob1b, tomm20a, tomm6, tomm7, tpd52, tppp, tprg1, trarg1a, trim108 (PMID 33892503)
- trim25, trim35-12, triqk, trpm4a, trpv6, tsc22d3, tspan13a, tuba1a, tuft1a, txndc12, ublcp1, uck2a, ugp2a, ugt1b2, ugt2a4, ugt2b3, ugt2b6, ugt5b4, uqcrh, urgcp, uroc1, usb1, ush1c, usp2b, vbp1, vill, vsnl1b, vsx1, wbp1la, wdr53, wdr7, wdr83os, wnt4b, xaf1, xdh, xkr9, yars1, yeats4, ypel1, zbtb10, znf281a, znf292b, znf385a, znf410, znf521, zp2l2, zyx (PMID 33892503)
- bdnf, dazl (PMID 30594692)

Cannabidiol results in increased expression of mRNA:
- il17a/f2, il1b (PMID 30063756)
- dazl (PMID 29106691)
- fosab (PMID 30594692)
- pparaa (PMID 33892503)

Cannabidiol results in decreased expression of mRNA:
- cd4-1, ighm, s100a10b, tgfb1a (PMID 30063756)

Cannabidiol results in decreased expression of protein:
- chrna1 (PMID 30002406)

Interactions in context:
- CNR1 gene mutant form results in decreased susceptibility to Cannabidiol (PMID 33892503)
- CNR1 gene results in increased susceptibility to Cannabidiol (PMID 33892503)

Effects on cell and tissue processes:
- Cannabidiol results in decreased axon arborization, in Motor Neurons (PMID 30002406)
- Cannabidiol results in decreased embryonic morphogenesis, in Embryo, Nonmammalian (PMID 29106691)
- Cannabidiol affects hatching, in Embryo, Nonmammalian (PMID 29902416)
- Cannabidiol affects hatching (PMID 30594692)
- Cannabidiol results in decreased hatching, in Embryo, Nonmammalian (PMID 30002406)
- Cannabidiol affects larval behavior, in Embryo, Nonmammalian (PMID 29106691)
- Cannabidiol affects locomotion involved in locomotory behavior (PMID 30594692)
- Cannabidiol inhibits the reaction [GABRA1 protein affects locomotion involved in locomotory behavior] (PMID 30949046)
- Cannabidiol inhibits the reaction [Pentylenetetrazole results in increased locomotion involved in locomotory behavior] (PMID 30949046)
- Cannabidiol promotes the reaction [Dronabinol inhibits the reaction [GABRA1 protein affects locomotion involved in locomotory behavior]] (PMID 30949046)
- Cannabidiol promotes the reaction [Dronabinol inhibits the reaction [Pentylenetetrazole results in increased locomotion involved in locomotory behavior]] (PMID 30949046)
- Dronabinol promotes the reaction [Cannabidiol inhibits the reaction [GABRA1 protein affects locomotion involved in locomotory behavior]] (PMID 30949046)
- Dronabinol promotes the reaction [Cannabidiol inhibits the reaction [Pentylenetetrazole results in increased locomotion involved in locomotory behavior]] (PMID 30949046)
- Cannabidiol results in increased locomotory behavior, in Embryo, Nonmammalian (PMID 29902416)
- [2-chloro-5-nitrobenzanilide co-treated with Cannabidiol] results in decreased multicellular organism growth, in Embryo, Nonmammalian (PMID 33892503)
- Cannabidiol results in increased negative regulation of mini excitatory postsynaptic potential, in Neuromuscular Junction (PMID 30002406)
- Cannabidiol results in decreased response to auditory stimulus (PMID 30002406)
- [Cannabidiol results in decreased response to auditory stimulus] which results in decreased startle response (PMID 30002406)
- Cannabidiol results in decreased swim bladder morphogenesis, in Embryo, Nonmammalian (PMID 29106691)
- Cannabidiol affects swimming behavior (PMID 33892503)
- Cannabidiol results in decreased swimming behavior (PMID 30063756)
